Bacteriochlorophyll biosynthesis (light-independent) in Chlorobium limicola (strain DSM 245 / NBRC 103803 / 6330)

Class: Porphyrin-containing compound metabolism

Member: Light-independent protochlorophyllide reductase subunit B, gene bchB (Clim_2193), UniProt B3EGV4, EC 1.3.7.7
  chlorophyllide a + oxidized 2[4Fe-4S]-[ferredoxin] + 2 ADP + 2 phosphate = protochlorophyllide a + reduced 2[4Fe-4S]-[ferredoxin] + 2 ATP + 2 H2O [RHEA:28202]
  Cofactors: [4Fe-4S] cluster
  Function: Component of the dark-operative protochlorophyllide reductase (DPOR) that uses Mg-ATP and reduced ferredoxin to reduce ring D of protochlorophyllide (Pchlide) to form chlorophyllide a (Chlide). This reaction is light-independent. The NB-protein (BchN-BchB) is the catalytic component of the complex.
  Evidence for the pathway: by sequence model
Member: Light-independent protochlorophyllide reductase iron-sulfur ATP-binding protein, gene bchL (Clim_2192), UniProt B3EGV3, EC 1.3.7.7
  chlorophyllide a + oxidized 2[4Fe-4S]-[ferredoxin] + 2 ADP + 2 phosphate = protochlorophyllide a + reduced 2[4Fe-4S]-[ferredoxin] + 2 ATP + 2 H2O [RHEA:28202]
  Cofactors: [4Fe-4S] cluster
  Evidence for the pathway: by sequence model
